Thrombopoietin (THPO) (Thrombopoietin, THPO, UniProt P40225)

Organism: Homo sapiens

Function:
Lineage-specific cytokine affecting the proliferation and maturation of megakaryocytes from their committed progenitor cells. It acts at a late stage of megakaryocyte development. It may be the major physiological regulator of circulating platelets.

Reactions it takes part in:
Thrombopoietin (THPO) + Thrombopoietin receptor (MPL) => THPO-MPL complex
Thrombopoietin (THPO) + Thrombopoietin receptor (MPL) => THPO-MPL-JAK2 complex
Thrombopoietin (THPO) + Thrombopoietin receptor (MPL) => THPO-MPL-GRB2-SOS1 complex